Panax ginseng and its ginsenosides: potential candidates for the prevention and treatment of chemotherapy-induced side effects
Panax ginseng and its ginsenosides: potential candidates for the prevention and treatment of chemotherapy-induced side effects. Yan Wan, et al. J Ginseng Res. 2021 Nov;45(6):617-630. PMC8569258, F2

The molecular protective mechanisms of PG and its ginsenosides against chemotherapy-induced side effects. PG or its ginsenosides can regulate Nrf2/HO-1, P62/keap1/Nrf2, JNK/P53/caspase3, MEK/ERK, AMPK/mTOR, MKK4/JNK, and PI3K/Akt signaling pathways. Nrf2/HO-1 and P62/keap1/Nrf2 signaling pathways are classic antioxidant pathways. PG or its ginsenosides exert antioxidant effects by up-regulating P62, Nrf2, and HO-1 expressions and down-regulating keap1 expression. JNK/P53/caspase3 and MEK/ERK signaling pathways are related to cell apoptosis. PG or its ginsenosides show anti-apoptosis effects by inhibiting the activation of JNK, P53, and caspase3 and activating the expressions of MEK and EKR. AMPK/mTOR signaling pathway plays a crucial role in the genesis and progression of autophagy. PG or its ginsenosides regulate AMPK/mTOR pathways by increasing mTOR expressions and suppressing AMPK expressions. MKK4/JNK is an essential pathway by which PG and its ginsenosides alleviate chemotherapy-induced immunosuppression. PG and its ginsenosides regulate MKK4/JNK pathways by promoting MKK4 and JNK expressions. The regulation of fatty acid synthase (FASN) is associated with immunomodulatory effects. PG or its ginsenosides regulate FASN by inhibiting the activation of PI3K, AKT, and SREBP-1.

Candidate Homo sapiens genes, from OCR of the figure and alias matching: INS, INSR, FASN, MTOR, SRF, GRB2, TRADD, TRAF2, BAX, BCL2
